Organism: Clostridium novyi (strain NT)

Sub-pathway: malonyl-CoA from acetyl-CoA
Step 1 of 1: Acetyl-coenzyme A carboxylase carboxyl transferase subunit beta, gene accD (NT01CX_0930), UniProt A0PXC5, EC 2.1.3.15
  N(6)-carboxybiotinyl-L-lysyl-[protein] + acetyl-CoA = N(6)-biotinyl-L-lysyl-[protein] + malonyl-CoA [RHEA:54728]
  Cofactors: Zn(2+)
  Location: Cytoplasm
  Evidence for the pathway: by sequence model

Pathway: malonyl-CoA biosynthesis (lipid metabolism) in Clostridium novyi (strain NT).
